TPBG (trophoblast glycoprotein)
Signalling relations curated in SPIKE. Organism: Homo sapiens.

Interacts with: GIPC1 (Y2H) [PMID 11798178]